NFIX (nuclear factor I/X (CCAAT-binding transcription factor))
Signalling relations curated in SPIKE. Organism: Homo sapiens.

Interacts with: RFX1 [PMID 12624117]; RB1 [PMID 11896613]; HDAC1 [PMID 11896613]; SKI [PMID 9380514]; NFIB [PMID 9099724]; PIR [PMID 9079676]